17 alpha,20 beta-dihydroxypregn-4-en-3-one
Danio rerio, Comparative Toxicogenomics Database, MeSH C021012

Interactions in context:
- 17 alpha,20 beta-dihydroxypregn-4-en-3-one promotes the reaction [Melatonin results in increased expression of PAQR7B mRNA] (PMID 21647435)
- 17 alpha,20 beta-dihydroxypregn-4-en-3-one promotes the reaction [Melatonin results in increased expression of PAQR8 mRNA] (PMID 21647435)
